Relations of Homo sapiens H1-4 in PhosphoSitePlus, through Pathway Commons

H1-4 has its phosphorylation controlled by CDK1 [PMID 17287340, 17924679, 18234856, 18669648, 18691976, 18847512 and 37 more]; CDK2 [PMID 16377619, 17287340, 17924679, 18234856, 18669648, 18691976 and 43 more]; CDK9 [PMID 16377619, 17081983, 19651622, 20068231, 20860994, 21406692 and 8 more]; PRKACA [PMID 17287340, 17924679, 18212344, 18452278, 18669648, 19276368 and 46 more].